MAT2A (Homo sapiens): relations recorded in HumanCyc
Pathway Commons derived these pairs by rule from the database's reactions. Any PMIDs belong to those reactions, and may not test the pair.

MAT2A catalyses a step that follows the step catalysed by METAP1 [PMID 7644482, 9175157, 10514445, 10644686, 12163696, 16274222 and 2 more]; METAP2 [PMID 7644482, 8858118, 9175157, 10514445, 10644686, 12163696 and 3 more]; MOCS1 [PMID 9175157, 10514445, 10644686, 11891227, 12163696, 15180982]; SLC6A18 [PMID 9175157, 19478081]; TYW1 [PMID 9175157].
MAT2A catalyses a step that precedes the step catalysed by ALKBH8 [PMID 9175157, 10514445, 10644686, 12163696, 20123966, 20308323]; ASMT [PMID 7989373, 8397829, 8574683, 9175157, 10514445, 10644686 and 2 more]; CARM1 [PMID 9175157, 17218272]; CMTR1 [PMID 9175157, 20713356]; CMTR2 [PMID 9175157, 21310715]; COMT [PMID 1847521, 6693904, 7057187, 7082642, 7703232, 8968737 and 10 more]; COQ3 [PMID 9175157, 10777520]; COQ5 [PMID 9175157]; DIMT1 [PMID 9175157]; DNMT1 [PMID 9175157]; DNMT3A [PMID 9175157]; DNMT3B [PMID 9175157]; EMG1 [PMID 9175157]; GAMT [PMID 2001229, 8651275, 9175157, 10514445, 10644686, 12163696]; GNMT [PMID 9175157, 10514445, 10644686, 10843803, 11810299, 12163696 and 1 more]; HNMT [PMID 7943261, 8145732, 9175157, 10514445, 10644686, 11566133 and 2 more]; ICMT [PMID 9175157, 10514445, 10644686, 12163696, 12750467, 14660603 and 13 more]; INMT [PMID 2897456, 3350800, 9175157, 10514445, 10552930, 10644686 and 1 more]; LCMT2 [PMID 9175157]; METTL1 [PMID 9175157]; METTL14 [PMID 9175157]; METTL3 [PMID 9175157]; MOCS1 [PMID 9175157, 10514445, 10644686, 11891227, 12163696, 15180982]; N6AMT1 [PMID 9175157, 10514445, 10644686, 12163696, 18539146, 21193388]; NNMT [PMID 8182091, 8575745, 9175157, 10514445, 10644686, 12163696 and 3 more].
MAT2A catalyses a step that precedes the step catalysed by NSUN2 [PMID 9175157, 17071714]; NTMT1 [PMID 9175157, 20481588]; PCMT1 [PMID 1556110, 3365422, 3571226, 3624258, 3941079, 7592526 and 5 more]; PEMT [PMID 3057511, 9175157, 10100195, 10514445, 10644686, 11420179 and 1 more]; PNMT [PMID 3372503, 9175157, 10514445, 10644686, 11900856, 12163696 and 1 more]; PRMT1 [PMID 9175157, 9545638]; PRMT2 [PMID 9175157, 19405910]; PRMT3 [PMID 9175157, 9642256, 10514445, 10644686, 10899106, 12163696 and 2 more]; PRMT5 [PMID 9175157, 9323129, 9323130, 10514445, 10601333, 10644686 and 10 more]; PRMT6 [PMID 9175157, 11724789]; PRMT7 [PMID 9175157, 15044439]; PRMT8 [PMID 9175157, 17925405]; PRMT9 [PMID 9175157, 25737013]; RNMT [PMID 9175157, 10347220]; TFB1M [PMID 9175157]; TFB2M [PMID 9175157]; TOMT [PMID 7057187, 9175157, 10514445, 10581325, 10644686, 12163696 and 3 more]; TPMT [PMID 657528, 2585022, 2758725, 4304985, 7682415, 8316220 and 18 more]; TRDMT1 [PMID 9175157, 16424344]; TRMT1 [PMID 9175157]; TRMT112 [PMID 9175157, 10514445, 10644686, 12163696, 18539146, 20123966 and 1 more]; TRMT2A [PMID 9175157]; TRMT2B [PMID 9175157]; TRMT44 [PMID 9175157, 10514445, 10644686, 12163696]; TRMT5 [PMID 9175157].
MAT2A catalyses a step that precedes the step catalysed by TRMT61A [PMID 9175157]; TRMT61B [PMID 9175157]; TSR3 [PMID 9175157, 10514445, 10644686, 12163696, 27084949]; TYW1 [PMID 9175157]; TYW3 [PMID 9175157]; WDR4 [PMID 9175157].